MNXR108835: UDPglucuronate beta-D-glucuronosyltransferase(acceptor-unspecific)

Reaction: UDP + H(+) + 2-methoxyestrone 3-O-(beta-D-glucuronate) = UDP-alpha-D-glucuronate + 2-methoxyestrone
Mass and charge balanced.
Compounds:
- UDP (MNXM1102128; chebi:58223), C9H11N2O12P2, charge -3, SMILES O=C1C=CN([C@@H]2O[C@H](COP(=O)([O-])OP(=O)([O-])[O-])[C@@H](O)[C@H]2O)C(=O)N1
- H(+) (MNXM1; mnx:PROTON), H, charge 1, SMILES [H+]
- 2-methoxyestrone 3-O-(beta-D-glucuronate) (MNXM741785; chebi:136971), C25H31O9, charge -1, SMILES COC1=CC2=C(C=C1O[C@@H]1O[C@H](C(=O)[O-])[C@@H](O)[C@H](O)[C@H]1O)CC[C@@H]1[C@@H]2CC[C@]2(C)C(=O)CC[C@@H]12
- UDP-alpha-D-glucuronate (MNXM1104890; chebi:58052), C15H19N2O18P2, charge -3, SMILES O=C1C=CN([C@@H]2O[C@H](COP(=O)([O-])OP(=O)([O-])O[C@H]3O[C@H](C(=O)[O-])[C@@H](O)[C@H](O)[C@H]3O)[C@@H](O)[C@H]2O)C(=O)N1
- 2-methoxyestrone (MNXM4971; chebi:1189), C19H24O3, charge 0, SMILES COC1=CC2=C(C=C1O)CC[C@@H]1[C@@H]2CC[C@]2(C)C(=O)CC[C@@H]12
EC numbers: 2.4.1.17 (glucuronosyltransferase)

The same reaction in each source database:
- KEGG R04353 (UDPglucuronate beta-D-glucuronosyltransferase(acceptor-unspecific)): 2-Methoxyestrone + UDP-glucuronate <=> 2-Methoxyestrone 3-glucuronide + UDP
- Rhea 53064: 2-methoxyestrone + UDP-alpha-D-glucuronate = 2-methoxyestrone 3-O-(beta-D-glucuronate) + UDP + H(+)
- ModelSEED rxn03025 (UDPglucuronate beta-D-glucuronosyltransferase(acceptor-unspecific); R04353): UDPglucuronate + 2-Methoxyestrone = UDP + 2-Methoxyestrone 3-glucuronide
